Organism: Homo sapiens

Regulation collected from pathway and interaction resources:
E2F4 (Transcription factor E2F4) regulates transcription of [this gene product] [HTRIdb; PMID 17531812]
FOXP3 (Forkhead box protein P3) regulates transcription of [this gene product] [HTRIdb; PMID 20554955]

Intercellular roles and location: intracellular

Target: ZBED2
Identifier: Q9BTP6
Protein name: Zinc finger BED domain-containing protein 2